Regulator: EFNA5
Type: protein
Organism: Homo sapiens
Identifier: P52803
Protein name: Ephrin-A5

Targets:
EFNA5 up-regulates EPHA2 by binding. PMID 9330863
EFNA5 up-regulates EPHA3 by binding. PMID 9330863
EFNA5 up-regulates EPHA4 by binding. PMID 9330863
EFNA5 up-regulates EPHA5 by binding. PMID 9330863
EFNA5 up-regulates EPHA8 by binding. PMID 9330863